PLN: pathway-derived functional interactions
Reactome functional interaction network. Organism: Homo sapiens.

PLN acts on [activation] SLN.
PLN inhibits (-) [inhibition] CAMK2A, CAMK2B, CAMK2D, CAMK2G, SRI.
PLN is acted on by [activation] ATP2B4, NOS1, PRKG1, PRKG2.
PLN is acted on by [catalysis] DMPK, PRKACA.
PLN is functionally linked, without direction, to [activation, inhibition] ATP2A1, ATP2A2, ATP2A3, CALM3.